Chi3l3: innate immunity interactions
Curated in InnateDB. Organism: Mus musculus.

Sox2 interacts with Chi3l3 (physical association; Chi3l3 dna). chromatin immunoprecipitation assay, squamous epithelial cell, squamous cell carcinoma cell, PMID 24909994